MIBiG BGC0001095: fengycin

Organism: Bacillus velezensis FZB42 (NCBI taxon 326423)
Biosynthetic class: NRPS, Type I
Locus: CP000560.1, positions 1921412-1970953. Evidence linking the locus to the compound: Knock-out studies
Annotation: completeness complete, quality questionable.

Compounds
- fengycin: C72H110N12O20, 1462.7959 Da; SMILES CCCCCCCCCCCCCC(CC(=O)NC(CCC(=O)O)C(=O)NC(CCCN)C(=O)NC1CC2=CC=C(C=C2)OC(=O)C(NC(=O)C(NC(=O)C(NC(=O)C3CCCN3C(=O)C(NC(=O)C(NC(=O)C(NC1=O)C(C)O)CCC(=O)O)C)CCC(=O)N)CC4=CC=C(C=C4)O)C(C)CC)O; bioactivity: Antifungal; structure evidence: Other (biological assays) [doi:10.3390/toxins11050295, doi:10.3390/biom9100613]; database ids pubchem:443591, npatlas:NPA020186

Assembly line
Module 1 on fenA (NRPS type1): condensation (LCL) - adenylation selecting glutamic acid [Structure-based inference [doi:10.1128/JB.186.4.1084-1096.2004]]
Module 2 on fenA (NRPS type1): condensation (DCL) - adenylation selecting ornithine [Structure-based inference [doi:10.1128/JB.186.4.1084-1096.2004]] - epimerase
Module 3 on fenB (NRPS type1): condensation (LCL) - adenylation selecting tyrosine [Structure-based inference [doi:10.1007/s00216-015-8486-8, doi:10.1128/JB.186.4.1084-1096.2004]]
Module 4 on fenB (NRPS type1): condensation (DCL) - adenylation selecting threonine [Structure-based inference [doi:10.1007/s00216-015-8486-8, doi:10.1128/JB.186.4.1084-1096.2004]] - epimerase
Module 5 on fenC (NRPS type1): condensation (LCL) - adenylation selecting glutamic acid [Structure-based inference [doi:10.1007/s00216-015-8486-8, doi:10.1128/JB.186.4.1084-1096.2004]]
Module 6 on fenC (NRPS type1): condensation (DCL) - adenylation selecting valine, alanine [Structure-based inference [doi:10.1007/s00216-015-8486-8, doi:10.1128/JB.186.4.1084-1096.2004]] - epimerase
Module 7 on fenD (NRPS type1): condensation (LCL) - adenylation selecting proline [Structure-based inference [doi:10.1007/s00216-015-8486-8, doi:10.1128/JB.186.4.1084-1096.2004]]
Module 8 on fenD (NRPS type1): condensation (LCL) - adenylation selecting glutamine [Structure-based inference [doi:10.1007/s00216-015-8486-8, doi:10.1128/JB.186.4.1084-1096.2004]]
Module 9 on fenD (NRPS type1): condensation (DCL) - adenylation selecting tyrosine [Structure-based inference [doi:10.1007/s00216-015-8486-8, doi:10.1128/JB.186.4.1084-1096.2004]] - epimerase
Module 10 on fenE (NRPS type1): condensation (LCL) - adenylation selecting isoleucine [Structure-based inference [doi:10.1007/s00216-015-8486-8, doi:10.1128/JB.186.4.1084-1096.2004]]

Genes, in cluster order
- yngE (RBAM_018330, ABS74196.1): YngE. predicted role: biosynthetic, additional
- yngF (RBAM_018340, ABS74197.1): YngF. predicted role: biosynthetic, additional; domain order ECH
- yngG (RBAM_018350, ABS74198.1): YngG. predicted role: biosynthetic; domains HMGL-like
- RBAM_018360 (ABS74199.1): hypothetical protein
- yngH (RBAM_018370, ABS74200.1): YngH. predicted role: biosynthetic, additional; domains ATP-grasp, Dala_Dala_lig_C
- yngI (RBAM_018380, ABS74201.1): YngI. predicted role: biosynthetic; domain order AMP-binding; EC 6.2.1.-
- yngJ (RBAM_018390, ABS74202.1): YngJ. predicted role: biosynthetic, additional; domains Acyl-CoA_dh_N, Acyl-CoA_dh_M, Acyl-CoA_dh_1
- yngK (RBAM_018400, ABS74203.1): YngK
- yngL (RBAM_018410, ABS74204.1): YngL
- fenE (RBAM_018420, ABS74205.1): fengycin synthetase E. predicted role: biosynthetic; domain order NRPS-COM_Nterm - Condensation_DCL - AMP-binding - PCP - Thioesterase
- fenD (RBAM_018430, ABS74206.1): fengycin synthetase D. predicted role: biosynthetic; domain order NRPS-COM_Nterm - Condensation_DCL - AMP-binding - PCP - Condensation_LCL - AMP-binding - PCP - Condensation_LCL - AMP-binding - PCP - Epimerization - TIGR01720
- fenC (RBAM_018440, ABS74207.1): fengycin synthetase C. predicted role: biosynthetic; domain order NRPS-COM_Nterm - Condensation_DCL - AMP-binding - PCP - Condensation_LCL - AMP-binding - PCP - Epimerization - TIGR01720
- fenB (RBAM_018450, ABS74208.1): fengycin synthetase B. predicted role: biosynthetic; domain order NRPS-COM_Nterm - Condensation_DCL - AMP-binding - PCP - Condensation_LCL - AMP-binding - PCP - Epimerization - TIGR01720
- fenA (RBAM_018460, ABS74209.1): fengycin synthetase A. predicted role: biosynthetic; domain order Condensation_Starter - AMP-binding - PCP - Condensation_LCL - AMP-binding - PCP - Epimerization - TIGR01720
- dacC (RBAM_018470, ABS74210.1): DacC

References: doi:10.1128/JB.186.4.1084-1096.2004, doi:10.1007/s00216-015-8486-8, doi:10.3390/toxins11050295, doi:10.3390/biom9100613